Lamotrigine Action Pathway (SMP0126274, PW127863)

Organism: Homo sapiens
Category: Drug Action

Summary
Lamotrigine is a phenyltriazine antiepileptic used to treat some types of epilepsy and bipolar I disorder. It can be found under the brand name Lamictal. It is used in the treatment of both epilepsy and as a mood stabilizer in bipolar disorder. Lamotrigine is the first medication since lithium granted Food and Drug Administration (FDA) approval for the maintenance treatment of bipolar type I. It is approved for use in more than 30 countries. The exact mechanism of action of lamotrigine is not fully elucidated, as it may exert cellular activities that contribute to its efficacy in a range of conditions. Although chemically unrelated, lamotrigine actions resemble those of phenytoin and carbamazepine, inhibiting voltage-sensitive sodium channels, stabilizing neuronal membranes, thereby modulating the release of presynaptic excitatory neurotransmitters. Lamotrigine likely acts by inhibiting sodium currents by selective binding to the inactive sodium channel, suppressing the release of the excitatory amino acid, glutamate. The mechanism of action of lamotrigine in reducing anticonvulsant activity is likely the same in managing bipolar disorder. Studies on lamotrigine have identified its binding to sodium channels in a fashion similar to local anesthetics, which could explain the demonstrated clinical benefit of lamotrigine in some neuropathic pain states. Some side effects of using lamotrigine may include headaches, drowsiness, aggression, and tremors.

Proteins
Voltage-dependent R-type calcium channel subunit alpha-1E (CACNA1E, Q15878); Glutamate receptor 1 (GRIA1, P42261); Glutamate receptor 2 (GRIA2, P42262); Glutamate [NMDA] receptor subunit epsilon-1 (GRIN2A, Q12879); Glutamate [NMDA] receptor subunit zeta-1 (GRIN1, Q05586); Glutamate [NMDA] receptor subunit epsilon-3 (GRIN2C, Q14957); Glutamate [NMDA] receptor subunit epsilon-2 (GRIN2B, Q13224); Glutamate [NMDA] receptor subunit epsilon-4 (GRIN2D, O15399); Glutamate [NMDA] receptor subunit 3A (GRIN3A, Q8TCU5); Glutamate [NMDA] receptor subunit 3B (GRIN3B, O60391); Sodium channel protein type 5 subunit alpha (SCN5A, Q14524); Potassium voltage-gated channel subfamily D member 2 (KCND2, Q9NZV8); Kv channel-interacting protein 2 (KCNIP2, Q9NS61); Voltage-dependent T-type calcium channel subunit alpha-1H (CACNA1H, O95180); Voltage-dependent T-type calcium channel subunit alpha-1G (CACNA1G, O43497)

Compounds and other labels in the diagram
Calcium; Inhibition; Lamotrigine; Potassium; Sodium

References
PMID 29126136, PMID 7691504, PMID 15208697, PMID 9843794, PMID 10470851, PMID 10551270, PMID 11287421, PMID 10676964, PMID 11263977, PMID 1652753, PMID 1320959, PMID 1311100, PMID 8003671, PMID 15815621